Regulon: PhnF regulon
Organism: Jannaschia sp. CCS1
Source: RegPrecise 3
Regulator type: Transcription factor
Regulation mode: repressor
Size: 2 genes in 2 operons
Method: comparative genomics reconstruction; positions are relative to the first gene's start codon
Biological process: Phosphonate utilization
Regulator family: GntR/Others
Regulator locus tag: Jann_2856
Regulog: PhnF - Rhodobacterales

Regulated operons:
- phnF. Site: TTGTCCATTTAATTATACAA at -85 (score 5.3). Genes: phnF (Jann_2856): Transcriptional regulator for phosphonate utilization, GntR family.
- phnN. Site: TTGTATAATTAAATGGACAA at -29 (score 5.3). Genes: phnN (Jann_2855): Ribose 1,5-bisphosphokinase activity (phosphoribosyl diphosphate forming).
